Pathway: 1,6-anhydro-N-acetylmuramate degradation
Organism: Escherichia coli (strain SE11)

Class: Amino-sugar metabolism

Member: Anhydro-N-acetylmuramic acid kinase, gene anmK (ECSE_1763), UniProt B6IB79, EC 2.7.1.170
  1,6-anhydro-N-acetyl-beta-muramate + ATP + H2O = N-acetyl-D-muramate 6-phosphate + ADP + H(+) [RHEA:24952]
  Function: Catalyzes the specific phosphorylation of 1,6-anhydro-N-acetylmuramic acid (anhMurNAc) with the simultaneous cleavage of the 1,6-anhydro ring, generating MurNAc-6-P. Is required for the utilization of anhMurNAc either imported from the medium or derived from its own cell wall murein, and thus plays a role in cell wall recycling.
  Evidence for the pathway: by sequence model
Member: N-acetylmuramic acid 6-phosphate etherase, gene murQ (ECSE_2718), UniProt B6I504, EC 4.2.1.126
  N-acetyl-D-muramate 6-phosphate + H2O = N-acetyl-D-glucosamine 6-phosphate + (R)-lactate [RHEA:26410]
  Evidence for the pathway: by sequence model
